Organism: Homo sapiens

Receptors in cell-cell communication lists:
BTN3A2 (Butyrophilin subfamily 3 member A2): listed by Cellinker (via LIANA)
CD8A (T-cell surface glycoprotein CD8 alpha chain): listed by ConnectomeDB2025; PMID 35617401
GP6 (Platelet glycoprotein VI): listed by Cellinker (via LIANA)
LILRA1 (Leukocyte immunoglobulin-like receptor subfamily A member 1): listed by Cellinker (via LIANA)
LILRA3 (Leukocyte immunoglobulin-like receptor subfamily A member 3): listed by Cellinker (via LIANA)
LILRB2 (Leukocyte immunoglobulin-like receptor subfamily B member 2): listed by Cellinker (via LIANA)
LILRB5 (Leukocyte immunoglobulin-like receptor subfamily B member 5): listed by Cellinker (via LIANA)
SIGLEC6 (Sialic acid-binding Ig-like lectin 6): listed by Cellinker (via LIANA)

Ligand: PILRA
Protein name: Paired immunoglobulin-like type 2 receptor alpha